L-arginine biosynthesis II (acetyl cycle)

Organism: Arabidopsis thaliana
Source: AraCyc 15.0

Steps:
1. L-glutamate + acetyl-CoA => H+ + N-acetyl-L-glutamate + coenzyme A (EC 2.3.1.1; N-ACETYLTRANSFER-RXN)
   enzyme: amino-acid N-acetyltransferase, encoded by AT2G22910.1, AT5G67430.1, AT2G22905.1, AT2G37500.1, AT4G37670.2; evidence: computational
2. N-acetyl-L-glutamate + ATP => N-acetylglutamyl-phosphate + ADP (EC 2.7.2.8; ACETYLGLUTKIN-RXN)
   enzyme: acetylglutamate kinase, encoded by AT3G57560.1; evidence: computational, experimental, PMID 16377628
   follows step 5
3. H+ + N-acetylglutamyl-phosphate + NADPH => N-acetyl-L-glutamate 5-semialdehyde + NADP+ + phosphate (EC 1.2.1.38; N-ACETYLGLUTPREDUCT-RXN)
   enzyme: N-acetylglutamylphosphate reductase, encoded by AT2G19940.2; evidence: computational
4. N-acetyl-L-glutamate 5-semialdehyde + L-glutamate => N-acetyl-L-ornithine + 2-oxoglutarate (EC 2.6.1.11; ACETYLORNTRANSAM-RXN)
   enzyme: acetylornithine transaminase, encoded by AT1G80600.1; evidence: computational
5. L-glutamate + N-acetyl-L-ornithine => N-acetyl-L-glutamate + L-ornithine (EC 2.3.1.35; GLUTAMATE-N-ACETYLTRANSFERASE-RXN)
   enzyme: glutamate N-acetyltransferase, encoded by AT2G37500.1; evidence: computational
6. 2 ATP + L-glutamine + hydrogencarbonate + H2O => 2 H+ + L-glutamate + 2 ADP + phosphate + carbamoyl phosphate (EC 6.3.5.5; CARBPSYN-RXN)
   enzyme: carbamoylphosphate synthase, encoded by AT1G29900.1 + AT3G27740.1; evidence: author statement, PMID 19555410
7. L-ornithine + carbamoyl phosphate <=> H+ + L-citrulline + phosphate (EC 2.1.3.3; ORNCARBAMTRANSFER-RXN)
   enzyme: ornithine carbamoyltransferase, encoded by OTC (AT1G75330.1); evidence: experimental, PMID 10561504
   enzyme: ornithine carbamoyltransferase, gene not recorded; located in mitochondrion; evidence: experimental, PMID 15273293. Note: The glycine-dependent conversion of ornithine to citrulline was detected in highly purified Arabidopsis leaf mitochondria [PMID 15273292]. It was also found that the product citrulline was exported outside of mitochondria indicating of the presence of a mitochondrial citrulline transporter.
   follows step 5
8. L-aspartate + L-citrulline + ATP => H+ + L-arginino-succinate + diphosphate + AMP (EC 6.3.4.5; ARGSUCCINSYN-RXN)
   enzyme: argininosuccinate synthase, encoded by AT4G24830.1; evidence: computational
9. L-arginino-succinate => L-arginine + fumarate (EC 4.3.2.1; ARGSUCCINLYA-RXN)
   enzyme: argininosuccinate lyase, encoded by AT5G10920.1; evidence: computational
   enzyme: argininosuccinate lyase, gene not recorded; inhibited by L-arginino-succinate; Km fumarate 4500 µM; evidence: experimental, PMID 17651442

Genes (13): NAGS1, AT5G67430, AT2G22905, AT2G37500, NAGS2, NAGK, AT2G19940, WIN1, CARB, CARA, OTC, AT4G24830, AT5G10920

Identifier: ARGSYNBSUB-PWY
Pathway class: L-arginine Biosynthesis
Linked pathways: L-arginine -> urea cycle -> L-citrulline-nitric oxide cycle
Evidence: author statement
References: PMID 16122935

Summary:
General Background

Arginine biosynthesis is notable for its complexity and variability at the genetic level, and by its connection with several other pathways, such as pyrimidine and polyamine biosynthesis, and certain degradative pathways. The initial steps of the arginine biosynthetic pathways proceed via N-acetylated intermediates. The presumed reason for this is that the acetylation prevents the spontaneous cyclization of glutamate derivatives, which leads to proline biosynthesis, thus keeping the two pathways separate ([PMID 12633501] and references therein). 

At least three alternative arginine biosynthetic pathways have evolved in bacteria:

In the first pathway (L-arginine biosynthesis I (via L-ornithine)), which is not very common, the key intermediate N-acetyl-L-glutamate (NAG) is formed by the enzyme N-acetylglutamate synthase. A second key intermediate downstream, N-acetyl-L-ornithine, is hydrolyzed by the enzyme acetylornithine deacetylase, releasing acetate, and forming the arginine precursor L-ornithine|.

In the second pathway (L-arginine biosynthesis II (acetyl cycle)), which is found in most of the prokaryotic and eukaryotic microbes investigated up to now, the two reactions mentioned above are linked: the acetyl group which is removed from N-acetyl-L-ornithine is recycled onto glutamate, regenerating N-acetyl-L-glutamate (NAG). This recycling is performed by the enzyme ornithine acetyltransferase / N-acetylglutamate synthase (OAT). This pathway is considered more evolved, since the overall reaction is energetically more favorable [PMID 3534538].

The third pathway (L-arginine biosynthesis III (via N-acetyl-L-citrulline)) is a variation found in several eubacteria. While in the two pathways mentioned above N-acetyl-L-ornithine is deacetylate to L-ornithine, which is subsequntly transcarbamylated to form L-citrulline, in this variant N-acetyl-L-ornithine is not deacetylated. Instead, it is transcarbamylated directly by the enzyme acetylornithine transcarbamylase, resulting in N-acetyl-L-citrulline. The enzyme acetylornithine deacetylase can accept N-acetyl-L-citrulline as a substrate, and deacetylates it into L-citrulline [PMID 16585758].

About This Pathway

The cyclic pathway for arginine biosynthesis has been demonstrated in many organisms, including the prokaryotes Bacillaceae, pseudomonads, cyanobacteria, photosynthetic bacteria and archaebacteria, as well as eukaryotic organisms such as Saccharomyces cerevisiae, Neurospora sp., and Chlamydomonas sp.

Organisms that employ this pathway possess the argJ gene, which encodes the enzyme ornithine acetyltransferase (OAT). OAT catalyzes the transfer of the acetyl group from N-α-acetyl-ornithine to glutamate, generating ornithine and N-acetyl-glutamate (NAG). Since the latter is the substrate for another enzyme in this pathway, N-acetyl-glutamate kinase (encoded by argB), which catalyzes a previous step, this reaction effectively converts the otherwise linear pathway to a cyclical pathway [PMID 8025667]. While most of the NAG in these organisms is generated by OAT, some of it is still generated by N-acetyl-ornithine synthase (NAGS, EC 2.3.1.1, encoded by argA), which fulfils an anaplerotic (replenishment of pathway intermediates) role to replenish NAG that is lost due to degradation or cell division [PMID 12633501].

In some bacteria, such as Bacillus sp. [PMID 8473852], Nisseria gonorrhoeae [PMID 1339419], Thermotoga neapolitana [PMID 10931207] and in yeast (Saccharomyces cerevisiae) [PMID 9428669], OAT can have a dual enzymic function. In these organisms, either N-acetylornithine or acetyl-CoA can be used as acetyl donors for formation of NAG. argJ genes from such organisms can complement both argE and argA mutations in Escherichia coli. However, these organisms still possess separate NAGS enzymes encoded by argA genes. The biological role of duplicate NAGS activity in these organisms remains to be elucidated [PMID 12633501].

Additional yeast-specific info from the Saccharomyces Genome Database:

The first five steps of arginine biosynthesis in S. cerevisiae take place in the mitochondrion [PMID 11553611]. This part of the pathway is known as the acetylated derivatives cycle because the acetyl group that is added to L-glutamate in the first step of the pathway is recycled via N-acetylglutamate generated in the fifth step. The enzymes that catalyze the second and third steps are encoded by a single gene (ARG5,6) that is translated into a pre-protein which is imported into mitochondria and cleaved there to yield two enzymes, N-acetylglutamate kinase and N-acetylglutamyl-phosphate reductase [PMID 1649049]. These enzymes form a complex with each other and with N-acetylglutamate synthase, the first enzyme in the pathway, which may have implications for regulation of their activity [PMID 11553611]. The mitochondrial steps of the arginine biosynthesis pathway result in the formation of ornithine, which is exported to the cytoplasm by the transporter Ort1p [PMID 8798783]. In the cytoplasm, L-ornithine is converted to L-arginine in three reactions mediated by ornithine carbamoyltransferase, arginosuccinate synthase, and argininosuccinate lyase. Transcription of genes of the arginine biosynthetic pathway, as well as of other amino acid biosynthetic pathways, is activated by the transcription factor Gcn4p under conditions of amino acid starvation [PMID 11390663]. Transcription of ARG1, ARG3, ARG5,6, and ARG8 is also repressed in the presence of arginine by the ArgR/Mcm1p complex, which consists of Arg80p, Arg81p, Arg82p, and Mcm1p [PMID 14563547]. The transcriptional activator Gcn4p interacts with subunits of the ArgR/Mcm1p repressor, allowing for fine-tuning of transcriptional control in response to arginine availability [PMID 15289616].
